# References for The P21 Holin S (P21 Holin) Family (TC 1.E.1)

Ahammad, T., D.L. Drew, Jr, I.D. Sahu, R.A. Serafin, K.R. Clowes, and G.A. Lorigan. (2019). Continuous Wave Electron Paramagnetic Resonance Spectroscopy Reveals the Structural Topology and Dynamic Properties of Active Pinholin S68 in a Lipid Bilayer. J Phys Chem B 123: 8048-8056.
Ahammad, T., R.H. Khan, I.D. Sahu, D.L. Drew, Jr, E. Faul, T. Li, R.M. McCarrick, and G.A. Lorigan. (2021). Pinholin S mutations induce structural topology and conformational changes. Biochim. Biophys. Acta. Biomembr 1863: 183771.
Astashkin, R., K. Kovalev, S. Bukhdruker, S. Vaganova, A. Kuzmin, A. Alekseev, T. Balandin, D. Zabelskii, I. Gushchin, A. Royant, D. Volkov, G. Bourenkov, E. Koonin, M. Engelhard, E. Bamberg, and V. Gordeliy. (2022). Structural insights into light-driven anion pumping in cyanobacteria. Nat Commun 13: 6460.
Brillard, J., M.-H. Boyer-Giglio, N. Boemare, and A. Givaudan. (2003). Holin locus characterisation from lysogenic Xenorhabdus nematophila and its involvement in Escherichia coli SheA haemolytic phenotype. FEMS Microbiol. Lett. 218: 107-113.
Cahill, J. and R. Young. (2019). Phage Lysis: Multiple Genes for Multiple Barriers. Adv Virus Res 103: 33-70.
Drew, D.L., Jr, T. Ahammad, R.A. Serafin, I.D. Sahu, R.H. Khan, E. Faul, R.M. McCarrick, and G.A. Lorigan. (2021). Probing the local secondary structure of bacteriophage S pinholin membrane protein using electron spin echo envelope modulation spectroscopy. Biochim. Biophys. Acta. Biomembr 1864: 183836. [Epub: Ahead of Print]
Govorunova, E.G., O.A. Sineshchekov, R. Hemmati, R. Janz, O. Morelle, M. Melkonian, G.K. Wong, and J.L. Spudich. (2018). Extending the Time Domain of Neuron.al Silencing with Cryptophyte Anion Channelrhodopsins. eNeuro 5:.
Gründling, A., U. Bläsi, and R. Young. (2000). Biochemical and genetic evidence for three transmembrane domains in the class I holin, lambda S. J. Biol. Chem. 275: 769-776.
Khan, R.H., T. Ahammad, I.D. Sahu, N.C. Rotich, A. Daufel, and G.A. Lorigan. (2023). Determining the helical tilt angle and dynamic properties of the transmembrane domains of pinholin S68 using mechanical alignment EPR spectroscopy. Biochim. Biophys. Acta. Biomembr 1865: 184154.
Neely, M.N. and D.I. Friedman. (1998). Functional and genetic analysis of regulatory regions of coliphage H-19B: location of shiga-like toxin and lysis genes suggest a role for phage functions in toxin release. Mol. Microbiol. 28: 1255-1267.
Pang, T., C.G. Savva, K.G. Fleming, D.K. Struck, and R. Young. (2009). Structure of the lethal phage pinhole. Proc. Natl. Acad. Sci. USA 106: 18966-18971.
Park, T., D.K. Struck, C.A. Dankenbring, and R. Young. (2007). The pinholin of lambdoid phage 21: control of lysis by membrane depolarization. J. Bacteriol. 189(24):9135-9139.
Park, T., D.K. Struck, J.F. Deaton, and R. Young. (2006). Topological dynamics of holins in programmed bacterial lysis. Proc. Natl. Acad. Sci. USA 103: 19713-19718.
Pasqua, M., A. Zennaro, R. Trirocco, G. Fanelli, G. Micheli, M. Grossi, B. Colonna, and G. Prosseda. (2021). Modulation of OMV Production by the Lysis Module of the DLP12 Defective Prophage of. Microorganisms 9:.
Srividhya, K.V. and S. Krishnaswamy. (2007). Subclassification and targeted characterization of prophage-encoded two-component cell lysis cassette. J Biosci 32: 979-990.
Steger, L.M.E., A. Kohlmeyer, P. Wadhwani, J. Bürck, E. Strandberg, J. Reichert, S.L. Grage, S. Afonin, M. Kempfer, A.C. Görner, J. Koch, T.H. Walther, and A.S. Ulrich. (2020). Structural and functional characterization of the pore-forming domain of pinholin S68. Proc. Natl. Acad. Sci. USA 117: 29637-29646.
Watari, M., T. Ikuta, D. Yamada, W. Shihoya, K. Yoshida, S.P. Tsunoda, O. Nureki, and H. Kandori. (2019). Spectroscopic study of the transmembrane domain of a rhodopsin-phosphodiesterase fusion protein from a unicellular eukaryote. J. Biol. Chem. 294: 3432-3443.